One subsystem of Ankrah2021 - Genome scale metabolic model of Drosophila gut microbe Lactobacillus brevis (BioModels MODEL2002040005), a genome-scale metabolic model of Levilactobacillus brevis: 7 reactions and 9 genes.

1. Sucrose hydrolyzing enzyme, EC 3.2.1.10, 3.2.1.20, 3.2.1.26, 3.2.1.48
   H2O + Sucrose -> D-Fructose + D-Glucose  (cytoplasm)
   Genes: LbDm2_1745

2. MALP, EC 2.4.1.8
   Maltose + Phosphate <-> beta-D-Glucose 1-phosphate + D-Glucose  (cytoplasm)
   Genes: LbDm2_0970 or LbDm2_1272 or LbDm2_0970 or LbDm2_1736

3. B phosphoglucomutase, EC 5.4.2.6
   beta-D-Glucose 1-phosphate -> beta-D-Glucose 6-phosphate  (cytoplasm)
   Genes: LbDm2_1271 or LbDm2_1271

4. AAMYL, EC 3.2.1.1
   4 Glycogen + H2O -> Dextrin + Maltose  (cytoplasm)
   Genes: LbDm2_1745

5. Alpha glucosidase, EC 3.2.1.20, 3.2.1.24
   H2O + Maltose -> 2 D-Glucose  (cytoplasm)
   Genes: LbDm2_1022 or LbDm2_1745

6. MALTAT, EC 2.3.1.79
   Acetyl-CoA + Maltose -> Acetyl-maltose + Coenzyme A  (cytoplasm)
   Genes: LbDm2_1065 or LbDm2_1483 or LbDm2_2761

7. Trehalose-6-phosphate hydrolase, EC 3.2.1.93
   H2O + alpha,alpha'-Trehalose 6-phosphate -> D-Glucose 6-phosphate + D-Glucose  (cytoplasm)
   Genes: LbDm2_1745

Genes: LbDm2_1745, LbDm2_0970, LbDm2_1272, LbDm2_1736, LbDm2_1022, LbDm2_1065, LbDm2_1483, LbDm2_2761, LbDm2_1271

Subsystem: Starch and sucrose metabolism